Generation of second messenger molecules
Signed pathway graph from Reactome. Organism: Homo sapiens.
Genes (5): GRAP2, ITK, LAT, LCP2, PLCG1

PIP2 activates or gives rise to (+) IP3; diacylglycerols
ATP activates or gives rise to (+) LAT; ADP
Activated ZAP-70 activates or gives rise to (+) phosphorylated SLP-76:Gads: LAT; LAT
H2O activates or gives rise to (+) IP3; diacylglycerols
PLCG1 is released or formed from phosphorylated PLC-gamma1 bound to LAT, phopshorylated PLC-gamma1 bound to SLP-76
Activated PLC gamma1 bound to PIP2 is a complex of PLCG1, PIP2
Activated PLC gamma1 bound to PIP2 activates or gives rise to (+) diacylglycerols
LAT is released or formed from phosphorylated PLC-gamma1 bound to LAT
LAT activates or gives rise to (+) ADP
PLC-gamma1 bound to LAT at pY312 is a complex of LAT, PLCG1
Gads bound to LAT at phosphotyrosine is a complex of LAT, GRAP2
SLP-76 bound to Gads:LAT is a complex of LCP2, Gads bound to LAT at phosphotyrosine
SLP-76 bound to Gads:LAT activates or gives rise to (+) phosphorylated SLP-76:Gads: LAT
phosphorylated SLP-76:Gads: LAT is a complex of phopshorylated PLC-gamma1 bound to SLP-76
PLC-gamma1 bound to SLP-76:Gads:LAT is a complex of PLCG1, phosphorylated SLP-76:Gads: LAT
ITK bound to SLP-76:Gads:LAT is a complex of ITK, phosphorylated SLP-76:Gads: LAT